anosmin-1
KEGG ortholog K23413
Symbol: ANOS1, KAL1, WFDC19

Diseases
Hypogonadotropic hypogonadism (H00255)

Functional classification
KEGG Orthology (KO) > Brite Hierarchies > Protein families: metabolism > Peptidases and inhibitors
Peptidases and inhibitors > Peptidase inhibitors > Family I17: WAP-type family

Genes in model organisms
Homo sapiens (human): ANOS1
Drosophila melanogaster (fruit fly): Kal1
Caenorhabditis elegans (nematode): kal-1
Danio rerio (zebrafish): anos1, anos1a, anos1b

Cross-references
GO: 0004867

References
Legouis R et al. The candidate gene for the X-linked Kallmann syndrome encodes a protein related to adhesion molecules. Cell 67:423-35 (1991) PMID:1913827
